MNXR163527: 5-fluorodeoxyuridine-triphosphate diphosphohydrolase

Reaction: diphosphate + 3 H(+) + 5-fluorodeoxyuridine monophosphate = 5-Fluorodeoxyuridine triphosphate + H2O
Mass and charge balanced.
Compounds:
- diphosphate (MNXM11; chebi:33019), HO7P2, charge -3, SMILES [H]OP(=O)([O-])OP(=O)([O-])[O-]
- H(+) (MNXM1; mnx:PROTON), H, charge 1, SMILES [H+]
- 5-fluorodeoxyuridine monophosphate (MNXM38120; chebi:2129), C9H12FN2O8P, charge 0, SMILES O=C1NC(=O)N([C@H]2C[C@H](O)[C@@H](COP(=O)(O)O)O2)C=C1F
- 5-Fluorodeoxyuridine triphosphate (MNXM814680; keggC:C21751), C9H14FN2O14P3, charge 0, SMILES O=C1NC(=O)N([C@H]2C[C@H](O)[C@@H](COP(=O)(O)OP(=O)(O)OP(=O)(O)O)O2)C=C1F
- H2O (WATER; mnx:WATER), H2O, charge 0, SMILES [H]O[H]
EC numbers: 3.6.1.23 (dUTP diphosphatase)

The same reaction in each source database:
- KEGG R11896 (5-fluorodeoxyuridine-triphosphate diphosphohydrolase): 5-Fluorodeoxyuridine triphosphate + H2O <=> 5-Fluorodeoxyuridine monophosphate + Diphosphate
